DNA (cytosine-5)-methyltransferase 3B
KEGG ortholog K17399
Symbol: DNMT3B
EC: 2.1.1.37

[Reactions catalysed]
* S-Adenosyl-L-methionine + DNA cytosine <=> S-Adenosyl-L-homocysteine + 5-Methylcytosine in DNA (R04858)

[Diseases]
* Other humoral immunodeficiencies (H00087)
* Facioscapulohumeral muscular dystrophy (H00591)
* Immunodeficiency-centromeric instability-facial anomalies syndrome (H02308)

[Functional classification]
* KEGG Orthology (KO) > Brite Hierarchies > Protein families: genetic information processing > Transcription factors
* KEGG Orthology (KO) > Brite Hierarchies > Protein families: genetic information processing > DNA replication proteins
* KEGG Orthology (KO) > Brite Hierarchies > Protein families: genetic information processing > Chromosome and associated proteins
* Enzymes > 2. Transferases > 2.1  Transferring one-carbon groups > 2.1.1  Methyltransferases > 2.1.1.37  DNA (cytosine-5-)-methyltransferase
* Transcription factors > Eukaryotic type > Zinc finger > Cys4 GATA-factors
* DNA replication proteins > Eukaryotic type > DNA Replication Termination Factors > DNA methylation enzymes
* Chromosome and associated proteins > Eukaryotic type > Heterochromatin formation proteins > Other heterochromatin formation proteins

[Genes in model organisms]
* Homo sapiens (human): DNMT3B
* Mus musculus (house mouse): Dnmt3b
* Rattus norvegicus (rat): Dnmt3b
* Danio rerio (zebrafish): dnmt3bb.2, dnmt3bb.1, dnmt3ba

[Cross-references]
* GO: 0003886

[References]
* Jurkowski TP and Jeltsch A. On the evolutionary origin of eukaryotic DNA methyltransferases and Dnmt2. PLoS One 6:e28104 (2011) doi:10.1371/journal.pone.0028104
* Ponger L and Li WH. Evolutionary diversification of DNA methyltransferases in eukaryotic genomes. Mol Biol Evol 22:1119-28 (2005) doi:10.1093/molbev/msi098
* Okano M et al. DNA methyltransferases Dnmt3a and Dnmt3b are essential for de novo methylation and mammalian development. Cell 99:247-57 (1999) doi:10.1016/S0092-8674(00)81656-6
